Specificity of MAP Kinase Signaling in Yeast Differentiation Involves Transient versus Sustained MAPK Activation
Specificity of MAP Kinase Signaling in Yeast Differentiation Involves Transient versus Sustained MAPK Activation. Walid Sabbagh, et al. Mol Cell. ;8(3):683-691. PMC3017497, F7

Stimulation of the mating pheromone response pathway leads to the phosphorylation and activation of both Kss1 and Fus3. Both MAPKs participate in the induction of mating genes. Active Fus3 potentiates a feedback mechanism that limits the magnitude and duration of Kss1 activation, thereby plugging a Kss1-mediated leak that would otherwise result in inappropriate hyperactivation of FRE-driven transcription. Active Fus3 also limits its own phosphorylation (not shown), presumably by the same mechanism. Finally, active Fus3 also inhibits filamentation by a Kss1-independent mechanism (data not shown).
